methylglyoxal degradation VI
Source: HumanCyc, through Pathway Commons. Organism: Homo sapiens.
Genes (1): LDHD
Small molecules (5): (R)-lactaldehyde; (R)-lactate; (R)-propane-1,2-diol; methylglyoxal; pyruvate
The pairs below are inferred automatically from reactions and complexes. Any citations are for those, not for the pair itself.

Network:
- (R)-lactate is consumed under control of LDHD [PMID 11955284, 12127981].
- (R)-lactate is used to produce pyruvate [PMID 11955284, 12127981].
- methylglyoxal is used to produce (R)-lactaldehyde [PMID 2296157, 9823300, 12071861, 15987839].
- (R)-lactaldehyde is used to produce (R)-lactate [PMID 2296157, 6487654, 15987839]; (R)-propane-1,2-diol [PMID 1537826, 9823300, 12071861].
- LDHD controls production of pyruvate [PMID 11955284, 12127981].